# 9-Hydroxy-3,5,7,11,13,15,17,19-nonaoxo-henicosanoyl-[acp]
KEGG compound C12364

[Properties]
* Formula: C21H25O10SR

[Classification]
* Lipids > FA  Fatty acyls > FA07 Fatty esters > FA0706 Fatty acyl ACPs

[Cross-references]
* PubChem: 582754
* ChEBI: 31149
